RHEA:61632: 5-aminopentanal + NAD(+) + H2O = 5-aminopentanoate + NADH + 2 H(+)

Left side:
- 5-aminopentanal [5-ammoniopentanal]: CHEBI:144896; formula C5H12NO, charge 1; SMILES [NH3+]CCCCC=O
- NAD(+) [NAD(1−)]: CHEBI:57540; formula C21H26N7O14P2, charge -1; SMILES NC(=O)c1ccc[n+]([C@@H]2O[C@H](COP(=O)([O-])OP(=O)([O-])OC[C@H]3O[C@@H](n4cnc5c(N)ncnc54)[C@H](O)[C@@H]3O)[C@@H](O)[C@H]2O)c1
- H2O [water]: CHEBI:15377; formula H2O, charge 0; SMILES O
Right side:
- 5-aminopentanoate [5-aminopentanoic acid zwitterion]: CHEBI:356010; formula C5H11NO2, charge 0; SMILES [NH3+]CCCCC(=O)[O-]
- NADH [NADH(2−)]: CHEBI:57945; formula C21H27N7O14P2, charge -2; SMILES NC(=O)C1=CN([C@@H]2O[C@H](COP(=O)([O-])OP(=O)([O-])OC[C@H]3O[C@@H](n4cnc5c(N)ncnc54)[C@H](O)[C@@H]3O)[C@@H](O)[C@H]2O)C=CC1
- 2 x H(+) [hydron]: CHEBI:15378; formula H, charge 1; SMILES [H+]
Reaction SMILES (left to right): [H]C(=O)CCCC[NH3+].NC(=O)C1=CC=C[N+]([C@@H]2O[C@H](COP(=O)([O-])OP(=O)([O-])OC[C@H]3O[C@@H](N4C=NC5=C4N=CN=C5N)[C@H](O)[C@@H]3O)[C@@H](O)[C@H]2O)=C1.[H]O[H]>>[NH3+]CCCCC(=O)[O-].NC(=O)C1=CN([C@@H]2O[C@H](COP(=O)([O-])OP(=O)([O-])OC[C@H]3O[C@@H](N4C=NC5=C4N=CN=C5N)[C@H](O)[C@@H]3O)[C@@H](O)[C@H]2O)C=CC1.[H+].[H+]
Status: approved, chemically balanced.
Gene Ontology function: GO:0004029 aldehyde dehydrogenase (NAD+) activity
Cross-references: EcoCyc RXN0-7318; MetaCyc RXN0-7318; KEGG R12215
Specific form of: an aldehyde + NAD(+) + H2O = a carboxylate + NADH + 2 H(+) (RHEA:16185)

Enzymes curated in Swiss-Prot (37 proteins, 37 organisms):
- Escherichia coli (strain K12): patD, Gamma-aminobutyraldehyde dehydrogenase (P77674; physiological direction left-to-right; experimental; PMID:30498244, PMID:28522202)
- Citrobacter koseri (strain ATCC BAA-895 / CDC 4225-83 / SGSC4696): patD, Gamma-aminobutyraldehyde dehydrogenase (A8AGJ9; physiological direction left-to-right; by sequence model)
- Enterobacter sp. (strain 638): patD, Gamma-aminobutyraldehyde dehydrogenase (A4WAR9; physiological direction left-to-right; by sequence model)
- Escherichia coli (strain 55989 / EAEC): patD, Gamma-aminobutyraldehyde dehydrogenase (B7L6F9; physiological direction left-to-right; by sequence model)
- Escherichia coli (strain ATCC 8739 / DSM 1576 / NBRC 3972 / NCIMB 8545 / WDCM 00012 / Crooks): patD, Gamma-aminobutyraldehyde dehydrogenase (B1IS15; physiological direction left-to-right; by sequence model)
- Escherichia coli (strain K12 / DH10B): patD, Gamma-aminobutyraldehyde dehydrogenase (B1XDF5; physiological direction left-to-right; by sequence model)
- Escherichia coli (strain K12 / MC4100 / BW2952): patD, Gamma-aminobutyraldehyde dehydrogenase (C4ZVI3; physiological direction left-to-right; by sequence model)
- Escherichia coli (strain SE11): patD, Gamma-aminobutyraldehyde dehydrogenase (B6IAI9; physiological direction left-to-right; by sequence model)
- Escherichia coli (strain SMS-3-5 / SECEC): patD, Gamma-aminobutyraldehyde dehydrogenase (B1LFH3; physiological direction left-to-right; by sequence model)
- Escherichia coli (strain UTI89 / UPEC): patD, Gamma-aminobutyraldehyde dehydrogenase (Q1RBX3; physiological direction left-to-right; by sequence model)
- Escherichia coli O127:H6 (strain E2348/69 / EPEC): patD, Gamma-aminobutyraldehyde dehydrogenase (B7URJ0; physiological direction left-to-right; by sequence model)
- Escherichia coli O139:H28 (strain E24377A / ETEC): patD, Gamma-aminobutyraldehyde dehydrogenase (A7ZLN7; physiological direction left-to-right; by sequence model)
- Escherichia coli O157:H7: patD, Gamma-aminobutyraldehyde dehydrogenase (Q8X9W5; physiological direction left-to-right; by sequence model)
- Escherichia coli O157:H7 (strain EC4115 / EHEC): patD, Gamma-aminobutyraldehyde dehydrogenase (B5Z0W0; physiological direction left-to-right; by sequence model)
- Escherichia coli O17:K52:H18 (strain UMN026 / ExPEC): patD, Gamma-aminobutyraldehyde dehydrogenase (B7N4K1; physiological direction left-to-right; by sequence model)
- Escherichia coli O1:K1 / APEC: patD, Gamma-aminobutyraldehyde dehydrogenase (A1AB46; physiological direction left-to-right; by sequence model)
- Escherichia coli O45:K1 (strain S88 / ExPEC): patD, Gamma-aminobutyraldehyde dehydrogenase (B7MMS8; physiological direction left-to-right; by sequence model)
- Escherichia coli O6:H1 (strain CFT073 / ATCC 700928 / UPEC): patD, Gamma-aminobutyraldehyde dehydrogenase (Q8FHK7; physiological direction left-to-right; by sequence model)
- Escherichia coli O6:K15:H31 (strain 536 / UPEC): patD, Gamma-aminobutyraldehyde dehydrogenase (Q0THX6; physiological direction left-to-right; by sequence model)
- Escherichia coli O8 (strain IAI1): patD, Gamma-aminobutyraldehyde dehydrogenase (B7LZ33; physiological direction left-to-right; by sequence model)
- Escherichia coli O81 (strain ED1a): patD, Gamma-aminobutyraldehyde dehydrogenase (B7MUN0; physiological direction left-to-right; by sequence model)
- Escherichia coli O9:H4 (strain HS): patD, Gamma-aminobutyraldehyde dehydrogenase (A8A002; physiological direction left-to-right; by sequence model)
- Escherichia fergusonii (strain ATCC 35469 / DSM 13698 / CCUG 18766 / IAM 14443 / JCM 21226 / LMG 7866 / NBRC 102419 / NCTC 12128 / CDC 0568-73): patD, Gamma-aminobutyraldehyde dehydrogenase (B7LR95; physiological direction left-to-right; by sequence model)
- Pectobacterium atrosepticum (strain SCRI 1043 / ATCC BAA-672) (Erwinia carotovora subsp. atroseptica): patD, Gamma-aminobutyraldehyde dehydrogenase (Q6D6Y7; physiological direction left-to-right; by sequence model)
- Pectobacterium carotovorum subsp. carotovorum (strain PC1): patD, Gamma-aminobutyraldehyde dehydrogenase (C6DD82; physiological direction left-to-right; by sequence model)
- Salmonella arizonae (strain ATCC BAA-731 / CDC346-86 / RSK2980): patD, Gamma-aminobutyraldehyde dehydrogenase (A9MQY3; physiological direction left-to-right; by sequence model)
- Salmonella choleraesuis (strain SC-B67): patD, Gamma-aminobutyraldehyde dehydrogenase (Q57P61; physiological direction left-to-right; by sequence model)
- Salmonella paratyphi A (strain ATCC 9150 / SARB42): patD, Gamma-aminobutyraldehyde dehydrogenase (Q5PHV8; physiological direction left-to-right; by sequence model)
- Salmonella paratyphi B (strain ATCC BAA-1250 / SPB7): patD, Gamma-aminobutyraldehyde dehydrogenase (A9MYQ4; physiological direction left-to-right; by sequence model)
- Salmonella paratyphi C (strain RKS4594): patD, Gamma-aminobutyraldehyde dehydrogenase (C0Q4N4; physiological direction left-to-right; by sequence model)
- Salmonella typhi: patD, Gamma-aminobutyraldehyde dehydrogenase (Q8Z747; physiological direction left-to-right; by sequence model)
- Salmonella typhimurium (strain LT2 / SGSC1412 / ATCC 700720): patD, Gamma-aminobutyraldehyde dehydrogenase (Q8ZPC9; physiological direction left-to-right; by sequence model)
- Serratia proteamaculans (strain 568): patD, Gamma-aminobutyraldehyde dehydrogenase (A8GHZ8; physiological direction left-to-right; by sequence model)
- Shigella dysenteriae serotype 1 (strain Sd197): patD, Gamma-aminobutyraldehyde dehydrogenase (Q32FQ5; physiological direction left-to-right; by sequence model)
- Shigella flexneri: patD, Gamma-aminobutyraldehyde dehydrogenase (Q83R90; physiological direction left-to-right; by sequence model)
- Shigella flexneri serotype 5b (strain 8401): patD, Gamma-aminobutyraldehyde dehydrogenase (Q0T431; physiological direction left-to-right; by sequence model)
- Shigella sonnei (strain Ss046): patD, Gamma-aminobutyraldehyde dehydrogenase (Q3Z1H6; physiological direction left-to-right; by sequence model)

Literature: PMID:30498244
